A drug

## Properties
* Component: Tetrahydrozoline hydrochloride, Prednisolone

## Efficacy
* Anti-inflammatory, Vasoconstrictor (nasal spray)

This drug is Tetrahydrozoline hydrochloride and prednisolone.
KEGG drug D04251
Also called: Cor tyzine (TN)

## Classification
* Anatomical Therapeutic Chemical (ATC) classification > R RESPIRATORY SYSTEM > R01 NASAL PREPARATIONS > R01A DECONGESTANTS AND OTHER NASAL PREPARATIONS FOR TOPICAL USE > R01AD Corticosteroids > R01AD52 Prednisolone, combinations
* Therapeutic category of drugs in Japan > 1  Agents affecting nervous system and sensory organs > 13  Agents affecting sensory organs > 132  Otic and nasal agents > 1329  Others

## Comment
* Therapeutic category: 1329
* ATC code: R01AD52
* Product: D04251<JP>

## Cross-references
* PubChem: 17398035
